One lipid class (a kind of Fatty acyl-CoAs), from SwissLipids.
SMILES: CC(C)(COP([O-])(=O)OP([O-])(=O)OC[C@H]1O[C@H]([C@H](O)[C@@H]1OP([O-])([O-])=O)n1cnc2c(N)ncnc12)[C@@H](O)C(=O)NCCC(=O)NCCSC(=O)C([*])C([O-])=O

Together, these records describe 2-carboxyacyl-CoAs.